Regulon: Arth_3541 regulon
Organism: Arthrobacter sp. FB24
Source: RegPrecise 3
Regulator type: Transcription factor
Size: 4 genes in 4 operons
Method: comparative genomics reconstruction; positions are relative to the first gene's start codon
Regulator family: GntR/Others
Regulator locus tag: Arth_3541
Regulog: Arth_3541 - Micrococcineae

Regulated operons:
- Arth_3539. Site: TTAAATGTATACATTACG at -100 (score 4.9). Genes: Arth_3539: Protein of unknown function DUF2848.
- Arth_3541. Site: TCTGTTGTATACATGATG at -19 (score 5.1). Genes: Arth_3541: Transcriptional regulator, GntR family.
- Arth_3540. Site: CGTAATGTATACATTTAA at -66 (score 4.9). Genes: Arth_3540: Major facilitator superfamily transporter.
- Arth_3542. Site: CATCATGTATACAACAGA at -31 (score 5.1). Genes: Arth_3542: Nitrilase/cyanide hydratase and apolipoprotein N-acyltransferase.
